sulforaphane (part 1 of 3)
Mus musculus, Comparative Toxicogenomics Database, MeSH C016766

Sulforaphane results in increased expression of mRNA:
- Acaa2, Acadl, Acadm, Acadvl, Aco2, Acp5, Acsl1, Actc1, Actg2, Adam8, Adig, Adipoq, Agr3, Ank2, Anxa8, Apol6, Apol7a, Apoo, Aqp4, Arhgef10l, Art3, Asb2, Atp2a2, Atp5mc1, Atp5me, B4galt6, Basp1, Bche, Bdh1, Bend6, Btnl9, Calml3, Ca3, Casq2, Ccdc13, Drc12, Ccdc24, Ccdc80, Ccne1, Cd163, Cdh2, Cdhr4, Cdkl4, Cenpi, Ces1h, Cfap144, Cfd, Cidea, Cilp2, Cldn4, Clec10a, Clic6, Clybl, Cnn1, Coq9, Corin, Cox5a, Cox5b, Cox6a2, Cox7a1, Cox8b, Cpt2, Cpz, Csrp3, Cxcl17, Cyc1, Cycs, Cyfip2, Cyp2e1, D1Ertd705e, Ackr1, Dcn, Dcstamp, Decr1, Des, Deup1, Dgat2, Dhrs11, Dhrs7c, Dlat, Dmkn, Dmrt2, Dnai3, Dnajb13, Dnajc15, Dsc2, Dsg2, Dsp, Ebf2, Ech1, Eef1a2, Enkur, Entpd2, Entpd5, Ephx2, Erln, Etfa, Etfb, Etfdh, Fabp3, Fabp4, Fam216b, Fam81a, Sack1e, Fanca, Fcna, Fetub, Fgl2, Fhod3, Figla, Fndc5, Folr2, Fuom, Galnt12, Gmnn, Gpr22, Gpx2, Gsto1, Hadhb, Hhatl, Hibch, Hrc, Hspb7, Htra3, Idh3a, Ifi27l2a, Ift81, Insl6, Iqcg, Islr, Jph2, Kcnd2, Kcng2, Kcnh2, Kcnip2, Kcnk7, Kcnn4, Klk11, Krt15, Ldb3, Lnx1, Lpl, Lrrc34, Lrrc3b, Lrrc51, Ltf, Lynx1, Macrod1, Mcrip2, Mdh1 (PMID 30529165)
- Mlf1, Mrap, Mst1, Mt2, Mt3, Mtfp1, Mtus2, Muc5ac, Muc5b, Myb, Mybpc3, Myh6, Myl3, Mylk3, Myom1, Myom2, Myoz2, Ndrg4, Ndufa10, Ndufa11, Ndufa5, Ndufa9, Ndufab1, Ndufb8, Ndufb9, Ndufs1, Ndufv3, Nme5, Nnmt, Nppa, Nr4a1, Nudt8, Obscn, Olfml2b, Orm1, Paqr9, Parm1, Pcdh7, Pcp4l1, Penk, Pfkfb1, Phgdh, Phyh, Pigr, Plaat3, Plin4, Plin5, Pln, Popdc2, Ppa1, Ppargc1a, Ppargc1b, Ppp1r36, Ptgds, Ptger3, Ptges3l, Pxmp2, Pygb, Qsox1, Rangrf, Rarres1, Rasd1, Rasl10b, Rasl2-9, Rbm20, Rbm24, Rbp7, Retn, Rgs5, Rnf128, Rrad, Rxrg, Ryr2, S100a1, Saxo4, Scara3, Scara5, Scg2, Scin, Scn5a, Sdhb, Selp, Sfrp1, Sgca, Slc27a1, Slc27a2, Slc2a4, Slc44a4, Slc4a3, Slurp1, Smoc1, Smpx, Smyd1, Sorbs2, Spata24, Sprr1a, Srl, St8sia6, Steap4, Strip2, Sult1d1, Tacstd2, Tecrl, Tekt4, Tff2, Thrsp, Timp4, Tmem107, Tmem232, Tmem45b, Tnnc1, Tnni3, Tnnt2, Tpm1, Tspan1, Ttc39a, Ttn, Txlnb, Uqcr11, Uqcrc1, Uqcrfs1, Uqcrq, Vegfb, Vill, Vit, Yipf7 (PMID 30529165)
- Cbr3, Ephx1, Gclc, Gstm1, Gstm3, Ugt2b5 (PMID 17942926)
- Gclm, Gsta4, Hmox1 (PMID 19071154)
- Gsr, Gstp1, Txnrd1 (PMID 19303893)
- Abcc1 (PMID 26454883)
- Abcc4 (PMID 21803983)
- Bcl2 (PMID 29069573)
- Cat (PMID 24967692)
- Gpx1 (PMID 30029485)
- Gsta1 (PMID 20932822)
- Gsta2 (PMID 38145809)
- Gsta3 (PMID 14573750)
- Nfe2l2 (PMID 21177068)
- Nqo1 (PMID 17923278)
- Sod2 (PMID 30096613)

Sulforaphane results in decreased expression of mRNA:
- Aass, Acer2, Ackr2, Adam19, Adcy7, Adcy8, Adgrl3, Adrb1, Ang, Ang3, Ankrd29, Ankrd49, Arfgef3, Arhgap31, Arhgef26, Aspn, Atp6v0d2, Banp, Bex4, Carmil1, Ccnj, Cdkn2a, Cenatac, Cftr, Chac1, Clstn2, Cpm, Ctdspl, Cth, Cttnbp2nl, Dmtf1, Dmxl2, Dnm3os, Dubr, Ear1, Egfl6, Eif2ak4, Elfn1, Enpep, Errfi1, Etv5, F7, Fbxl12, Fbxo11, Fcho2, Fgd6, Glb1l3, Gria3, Hc, Hecw2, Hepacam2, Hey1, Hhip, Higd1c, Il33, Irs2, Jade3, Kank3, Kcne2, Kit, Klf9, Klhl2, Klhl29, Lama3, Lcorl, Lepr, Lgi3, Lims2, Lox, Lpin2, Lrp2, Lrrk2, M1ap, Macc1, Map3k6, Map3k8, Mapk1ip1, Mbip, Mcoln3, Mertk, Mlc1, Mme, Myo1b, Mysm1, Napsa, Nhlrc2, Nkd1, Notch4, Nox4, Npc1, Npr3, Nptx1, Ogn, Olr1, Pard3, Pcdhb7, Pcolce2, Pde8b, Per2, Pgap1, Pla2g1b, Ppp1r9a, Prdm1, Prelp, Prr14, Qtrt2, Radil, Rapgef4, Rapgef5, Rbm48, Rbpjl, Rnpc3, Rprm, S100g, S1pr1, S1pr5, Scd2, Scel, Sec16b, Secisbp2l, Sgpp2, Sh3d19, She, SIGLEC5, Slc10a6, Slc38a4, Slc43a3, Slc6a20a, Snapc3, Snhg11, Snrk, Snrnp48, Snx25, Mtcl1, St6galnac2, Stard13, Synm, Szt2, Tbrg3, Tcf21, Tex11, Tfec, Tinag, Tmeff2, Tmem100, Tmem243, Traf1, Trib2, Trpc6, Tsc22d3 (PMID 30529165)
- Tspan2, Ttll7, Txlng, Usp33, Vegfd, Vipr2, Vsig2, Zdhhc3, Zfp119b, Zfp612, Zfp62, Zfp644, Zfp788, Zfp935, Zmat3 (PMID 30529165)
- Tyr (PMID 21071833)

Sulforaphane results in increased expression of protein:
- Gsta1, Gsta2, Gsta3, Gsta4, Gstm1, Nqo1 (PMID 11309284)
- Gclc, Gclm, Gstp1, Txnrd1 (PMID 19303893)
- Bax, Ccnd1 (PMID 17942926)
- Gpx4, Slc40a1 (PMID 32416107)
- Pln, Sdhb (PMID 30529165)
- Abcc4 (PMID 21803983)
- Bcl2 (PMID 29069573)
- Bid (PMID 21684301)
- Cat (PMID 24967692)
- Gpx1 (PMID 30029485)
- Hmox1 (PMID 18619545)
- Nfe2l2 (PMID 22558124)
- Sod2 (PMID 30096613)
- Sqstm1 (PMID 29950142)

Sulforaphane results in decreased expression of protein:
- Bcl2l1 (PMID 21684301)
- Hdac3 (PMID 26388957)
- Ptgs2 (PMID 17942926)

Sulforaphane results in increased activity of protein:
- Casp7 (PMID 17942926)
- Nfe2l2 (PMID 26454883)
- Nqo1 (PMID 18838692)

Sulforaphane results in increased expression of:
- Hmox1, Nfe2l2, Nqo1 (PMID 22023613)

Sulforaphane results in decreased activity of protein:
- Ifng, Il1b (PMID 19071154)

Sulforaphane affects the localization of protein:
- Nfe2l2 (PMID 20600217)
- Nqo1 (PMID 19367690)

Sulforaphane results in decreased phosphorylation of protein:
- Akt1 (PMID 17942926)

Sulforaphane results in increased activity of promoter:
- Gsta3 (PMID 19232536)

Sulforaphane results in increased expression of mRNA alternative form:
- Lamp2 (PMID 29950142)

Sulforaphane results in increased expression of protein alternative form:
- Lamp2 (PMID 29950142)

Sulforaphane affects the activity of protein:
- Nfe2l2 (PMID 11309284)

Sulforaphane results in increased expression of protein modified form:
- Nfe2l2 (PMID 29353218)

Sulforaphane results in increased localization of protein:
- Nfe2l2 (PMID 21684301)

Sulforaphane affects the expression of protein:
- Rela (PMID 17898303)

Interactions in context:
- [NFE2L2 protein affects the susceptibility to sulforaphane] which affects the expression of A4GALT mRNA (PMID 30529165)
- sulforaphane inhibits the reaction [fenamidone results in increased expression of ABCA1 mRNA] (PMID 27029645)
- NFE2L2 gene mutant form inhibits the reaction [sulforaphane results in increased expression of ABCC1 mRNA] (PMID 26454883)
- NFE2L2 gene mutant form inhibits the reaction [sulforaphane results in increased expression of and results in increased activity of ABCC1 protein] (PMID 26454883)
- sulforaphane results in increased expression of and results in increased activity of ABCC1 protein (PMID 26454883)
- sulforaphane inhibits the reaction [fenamidone results in increased expression of ACTA2 mRNA] (PMID 27029645)
- [sulforaphane affects the susceptibility to Oxygen] which affects the expression of ACTR1A mRNA (PMID 30529165)
- [NFE2L2 protein affects the susceptibility to sulforaphane] which affects the expression of ADAM19 mRNA (PMID 30529165)
- [NFE2L2 protein affects the susceptibility to sulforaphane] which affects the expression of ADAMTS15 mRNA (PMID 30529165)
- [NFE2L2 protein affects the susceptibility to sulforaphane] which affects the expression of ADH7 mRNA (PMID 30529165)
- [sulforaphane affects the susceptibility to Oxygen] which affects the expression of ADNP mRNA (PMID 30529165)
- NFE2L2 gene mutant form inhibits the reaction [sulforaphane inhibits the reaction [AGT protein modified form results in increased expression of CCN2 protein]] (PMID 29353218)
- NFE2L2 gene mutant form inhibits the reaction [sulforaphane inhibits the reaction [AGT protein modified form results in increased expression of NPPA protein]] (PMID 29353218)
- NFE2L2 gene mutant form inhibits the reaction [sulforaphane inhibits the reaction [AGT protein modified form results in increased expression of SERPINE1 protein]] (PMID 29353218)
- NFE2L2 gene mutant form inhibits the reaction [sulforaphane inhibits the reaction [AGT protein modified form results in increased expression of TNF protein]] (PMID 29353218)
- sulforaphane inhibits the reaction [AGT protein modified form results in decreased expression of CAT mRNA] (PMID 29353218)
- sulforaphane inhibits the reaction [AGT protein modified form results in decreased expression of CAT protein] (PMID 29353218)
- sulforaphane inhibits the reaction [AGT protein modified form results in decreased expression of HMOX1 mRNA] (PMID 29353218)
- sulforaphane inhibits the reaction [AGT protein modified form results in decreased expression of HMOX1 protein] (PMID 29353218)
- sulforaphane inhibits the reaction [AGT protein modified form results in decreased expression of NFE2L2 mRNA] (PMID 29353218)
- sulforaphane inhibits the reaction [AGT protein modified form results in decreased expression of NFE2L2 protein] (PMID 29353218)
- sulforaphane inhibits the reaction [AGT protein modified form results in decreased expression of NFE2L2 protein modified form] (PMID 29353218)
- sulforaphane inhibits the reaction [AGT protein modified form results in decreased expression of NQO1 mRNA] (PMID 29353218)
- sulforaphane inhibits the reaction [AGT protein modified form results in decreased expression of NQO1 protein] (PMID 29353218)
- sulforaphane inhibits the reaction [AGT protein modified form results in increased expression of CCN2 protein] (PMID 29353218)
- sulforaphane inhibits the reaction [AGT protein modified form results in increased expression of NPPA mRNA] (PMID 29353218)
- sulforaphane inhibits the reaction [AGT protein modified form results in increased expression of NPPA protein] (PMID 29353218)
- sulforaphane inhibits the reaction [AGT protein modified form results in increased expression of SERPINE1 protein] (PMID 29353218)
- sulforaphane inhibits the reaction [AGT protein modified form results in increased expression of TGFB1 protein] (PMID 29353218)
- sulforaphane inhibits the reaction [AGT protein modified form results in increased expression of TNF protein] (PMID 29353218)
- [sulforaphane affects the susceptibility to Oxygen] which affects the expression of AGTRAP mRNA (PMID 30529165)
- sulforaphane inhibits the reaction [Benzo(a)pyrene results in increased activity of AHR protein] (PMID 21177068)
- [dibenzoylmethane co-treated with sulforaphane] results in decreased phosphorylation of AKT1 protein (PMID 17942926)
- sulforaphane inhibits the reaction [[ALB protein binds to 4-hydroxy-2-nonenal] which results in increased susceptibility to Trichloroethylene] (PMID 33007382)
- sulforaphane inhibits the reaction [[[ALB protein binds to 4-hydroxy-2-nonenal] which results in increased susceptibility to Trichloroethylene] which results in increased expression of CCND3 protein] (PMID 33007382)
- sulforaphane inhibits the reaction [[[ALB protein binds to 4-hydroxy-2-nonenal] which results in increased susceptibility to Trichloroethylene] which results in increased expression of CDK6 protein] (PMID 33007382)
- sulforaphane inhibits the reaction [[[ALB protein binds to 4-hydroxy-2-nonenal] which results in increased susceptibility to Trichloroethylene] which results in increased secretion of IFNG protein] (PMID 33007382)
- sulforaphane inhibits the reaction [[[ALB protein binds to 4-hydroxy-2-nonenal] which results in increased susceptibility to Trichloroethylene] which results in increased secretion of IL6 protein] (PMID 33007382)
- [sulforaphane affects the susceptibility to Oxygen] which affects the expression of ALG10B mRNA (PMID 30529165)
- [sulforaphane affects the susceptibility to Oxygen] which affects the expression of ANAPC4 mRNA (PMID 30529165)
- [sulforaphane affects the susceptibility to Oxygen] which affects the expression of AP3M1 mRNA (PMID 30529165)
- [NFE2L2 protein affects the susceptibility to sulforaphane] which affects the expression of AREG mRNA (PMID 30529165)
- sulforaphane inhibits the reaction [Streptozocin results in increased expression of ATF4 protein] (PMID 24967692)
- [sulforaphane affects the susceptibility to Oxygen] which affects the expression of ATG12 mRNA (PMID 30529165)
- [sulforaphane affects the susceptibility to Oxygen] which affects the expression of ATP6V0D2 mRNA (PMID 30529165)
- [sulforaphane affects the susceptibility to Oxygen] which affects the expression of B3GAT3 mRNA (PMID 30529165)
- [sulforaphane affects the susceptibility to Oxygen] which affects the expression of BAG3 mRNA (PMID 30529165)
- [sulforaphane affects the susceptibility to Oxygen] which affects the expression of BAP1 mRNA (PMID 30529165)
- sulforaphane inhibits the reaction [Streptozocin results in increased expression of BAX protein] (PMID 24967692)
- sulforaphane inhibits the reaction [ochratoxin A results in increased expression of BBC3 mRNA] (PMID 28710020)
- [sulforaphane affects the susceptibility to Oxygen] which affects the expression of BCKDHA mRNA (PMID 30529165)
- [sulforaphane affects the susceptibility to Oxygen] which affects the expression of BCL10 mRNA (PMID 30529165)
- sulforaphane inhibits the reaction [Ethanol results in decreased expression of BCL2 mRNA] (PMID 29069573)
- sulforaphane inhibits the reaction [Ethanol results in decreased expression of BCL2 protein] (PMID 29069573)
- sulforaphane inhibits the reaction [sulforaphane results in decreased expression of BCL2L1 protein] (PMID 21684301)
- sulforaphane inhibits the reaction [Methamphetamine results in increased expression of BECN1 protein] (PMID 37567421)
- sulforaphane inhibits the reaction [sulforaphane results in increased expression of BID protein] (PMID 21684301)
- [sulforaphane affects the susceptibility to Oxygen] which affects the expression of BMP4 mRNA (PMID 30529165)
- [sulforaphane affects the susceptibility to Oxygen] which affects the expression of BROX mRNA (PMID 30529165)
- [sulforaphane affects the susceptibility to Oxygen] which affects the expression of BTAF1 mRNA (PMID 30529165)
- [sulforaphane affects the susceptibility to Oxygen] which affects the expression of BTNL9 mRNA (PMID 30529165)
- [NFE2L2 protein affects the susceptibility to sulforaphane] which affects the expression of CALCR mRNA (PMID 30529165)
- sulforaphane inhibits the reaction [[Lipopolysaccharides co-treated with IFNG protein] results in increased expression of CASP1 protein] (PMID 36988325)
- sulforaphane inhibits the reaction [Streptozocin results in increased cleavage of CASP12 protein] (PMID 24967692)
- sulforaphane inhibits the reaction [cyanoginosin LR results in increased activity of CASP3 protein] (PMID 21684301)
- sulforaphane inhibits the reaction [Dinitrochlorobenzene results in increased expression of CASP3 mRNA] (PMID 34651546)
- sulforaphane inhibits the reaction [Dinitrochlorobenzene results in increased expression of CASP3 protein] (PMID 34651546)
- sulforaphane inhibits the reaction [Ethanol results in increased expression of CASP3 protein modified form] (PMID 29069573)
- sulforaphane inhibits the reaction [Oxidopamine results in increased activity of CASP3 protein] (PMID 23518299)
- sulforaphane inhibits the reaction [Streptozocin results in increased cleavage of CASP3 protein] (PMID 24967692)
- sulforaphane inhibits the reaction [Carbon Tetrachloride results in decreased activity of CAT protein] (PMID 29964319)
- sulforaphane inhibits the reaction [Dinitrochlorobenzene results in decreased expression of CAT protein] (PMID 34651546)
- sulforaphane inhibits the reaction [Streptozocin results in decreased expression of CAT mRNA] (PMID 24967692)
- sulforaphane inhibits the reaction [Streptozocin results in decreased expression of CAT protein] (PMID 24967692)
- [sulforaphane co-treated with dibenzoylmethane] results in increased expression of CBR3 mRNA (PMID 17942926)
- [NFE2L2 protein affects the susceptibility to sulforaphane] which affects the expression of CCL11 mRNA (PMID 30529165)
- sulforaphane inhibits the reaction [Cyclosporine results in increased expression of CCL2 mRNA] (PMID 23958496)
- sulforaphane inhibits the reaction [Tacrolimus results in increased expression of CCL2 mRNA] (PMID 23958496)
- [NFE2L2 protein affects the susceptibility to sulforaphane] which affects the expression of CCL20 mRNA (PMID 30529165)
- sulforaphane inhibits the reaction [Cyclosporine results in increased expression of CCL5 mRNA] (PMID 23958496)
- sulforaphane inhibits the reaction [Tacrolimus results in increased expression of CCL5 mRNA] (PMID 23958496)
- [NFE2L2 protein affects the susceptibility to sulforaphane] affects the reaction [Oxygen deficiency results in increased expression of CCN2 protein] (PMID 30096613)
- sulforaphane inhibits the reaction [Oxygen deficiency results in increased expression of CCN2 protein] (PMID 30096613)
- sulforaphane inhibits the reaction [[Streptozocin co-treated with Dietary Fats] results in increased expression of CCN2 protein] (PMID 24707343)
- sulforaphane inhibits the reaction [Streptozocin results in increased expression of CCN2 protein] (PMID 24967692)
- [sulforaphane affects the susceptibility to Oxygen] which affects the expression of CCNJ mRNA (PMID 30529165)
- [sulforaphane affects the susceptibility to Oxygen] which affects the expression of CCNYL1 mRNA (PMID 30529165)
- [sulforaphane affects the susceptibility to Oxygen] which affects the expression of CCT2 mRNA (PMID 30529165)
- [sulforaphane affects the susceptibility to Oxygen] which affects the expression of CCT8 mRNA (PMID 30529165)
- [sulforaphane affects the susceptibility to Oxygen] which affects the expression of CDC16 mRNA (PMID 30529165)
- sulforaphane inhibits the reaction [[NFE2L2 protein affects the susceptibility to 1,2-Dimethylhydrazine] which results in increased expression of CDKN2A mRNA] (PMID 26388957)
- sulforaphane promotes the reaction [1,2-Dimethylhydrazine results in increased expression of CDKN2A mRNA] (PMID 26388957)
- sulforaphane promotes the reaction [1,2-Dimethylhydrazine results in increased expression of CDKN2A protein] (PMID 26388957)
- [sulforaphane affects the susceptibility to Oxygen] which affects the expression of CENATAC mRNA (PMID 30529165)
- [NFE2L2 protein affects the susceptibility to sulforaphane] which affects the expression of CHIA mRNA (PMID 30529165)
- [sulforaphane affects the susceptibility to Oxygen] which affects the expression of CLPTM1 mRNA (PMID 30529165)
- [sulforaphane co-treated with dibenzoylmethane] results in decreased expression of CLU mRNA (PMID 17942926)
- [sulforaphane affects the susceptibility to Oxygen] which affects the expression of CLUH mRNA (PMID 30529165)
- [sulforaphane affects the susceptibility to Oxygen] which affects the expression of CNOT6 mRNA (PMID 30529165)
- [sulforaphane affects the susceptibility to Oxygen] which affects the expression of CNOT9 mRNA (PMID 30529165)
- [LEPR protein affects the susceptibility to sulforaphane] which affects the expression of CNR2 protein (PMID 29143802)
- NFE2L2 protein affects the reaction [[sulforaphane co-treated with Oxygen] results in increased expression of COX1 protein] (PMID 30529165)
- [sulforaphane co-treated with Oxygen] results in increased expression of COX1 protein (PMID 30529165)
- [sulforaphane affects the susceptibility to Oxygen] which affects the expression of CS mRNA (PMID 30529165)
- [sulforaphane affects the susceptibility to Oxygen] which affects the expression of CST3 mRNA (PMID 30529165)
- [sulforaphane affects the susceptibility to Oxygen] which affects the expression of CTDNEP1 mRNA (PMID 30529165)
- [sulforaphane affects the susceptibility to Oxygen] which affects the expression of CTDSP1 mRNA (PMID 30529165)
- [sulforaphane affects the susceptibility to Oxygen] which affects the expression of CTDSPL2 mRNA (PMID 30529165)
- sulforaphane inhibits the reaction [KEAP1 protein binds to CUL3 protein] (PMID 30261176)
- [NFE2L2 protein affects the susceptibility to sulforaphane] which affects the expression of CYP26B1 mRNA (PMID 30529165)
- sulforaphane inhibits the reaction [cyanoginosin LR results in increased expression of CYP2E1 mRNA] (PMID 21684301)
- sulforaphane inhibits the reaction [cyanoginosin LR results in increased expression of CYP2E1 protein] (PMID 21684301)
- sulforaphane inhibits the reaction [Rifampin results in increased expression of CYP3A11 mRNA] (PMID 23153560)
- [sulforaphane affects the susceptibility to Oxygen] which affects the expression of DCAF7 mRNA (PMID 30529165)
- [sulforaphane affects the susceptibility to Oxygen] which affects the expression of DDAH1 mRNA (PMID 30529165)
- sulforaphane inhibits the reaction [bisphenol A results in increased expression of DDIT3 protein] (PMID 36670177)
- sulforaphane inhibits the reaction [Streptozocin results in increased expression of DDIT3 protein] (PMID 24967692)
- [NFE2L2 protein affects the susceptibility to sulforaphane] which affects the expression of DEDD2 mRNA (PMID 30529165)
- [sulforaphane affects the susceptibility to Oxygen] which affects the expression of DHCR24 mRNA (PMID 30529165)
- [sulforaphane affects the susceptibility to Oxygen] which affects the expression of DIMT1 mRNA (PMID 30529165)
- [NFE2L2 protein affects the susceptibility to sulforaphane] which affects the expression of DNAJB1 mRNA (PMID 30529165)
- [sulforaphane affects the susceptibility to Oxygen] which affects the expression of DNAJC17 mRNA (PMID 30529165)
- [sulforaphane affects the susceptibility to Oxygen] which affects the expression of DPH5 mRNA (PMID 30529165)
- [sulforaphane affects the susceptibility to Oxygen] which affects the expression of DYNC1H1 mRNA (PMID 30529165)
- [sulforaphane affects the susceptibility to Oxygen] which affects the expression of DYNLT3 mRNA (PMID 30529165)
- sulforaphane inhibits the reaction [bisphenol A results in increased phosphorylation of EIF2S1 protein] (PMID 36670177)
- [sulforaphane co-treated with dibenzoylmethane] results in increased expression of EPHX1 mRNA (PMID 17942926)
- [sulforaphane affects the susceptibility to Oxygen] which affects the expression of ERLN mRNA (PMID 30529165)
- [sulforaphane affects the susceptibility to Oxygen] which affects the expression of ESYT2 mRNA (PMID 30529165)
- [sulforaphane affects the susceptibility to Oxygen] which affects the expression of ETF1 mRNA (PMID 30529165)
- [sulforaphane affects the susceptibility to Oxygen] which affects the expression of EXOC1 mRNA (PMID 30529165)
- [sulforaphane affects the susceptibility to Oxygen] which affects the expression of EXT2 mRNA (PMID 30529165)
- [sulforaphane affects the susceptibility to Oxygen] which affects the expression of EYA4 mRNA (PMID 30529165)
- [NFE2L2 protein affects the susceptibility to sulforaphane] which affects the expression of FAM13C mRNA (PMID 30529165)
- sulforaphane inhibits the reaction [bisphenol A results in increased expression of FASN mRNA] (PMID 36670177)
- [sulforaphane affects the susceptibility to Oxygen] which affects the expression of FBLN1 mRNA (PMID 30529165)
- [sulforaphane affects the susceptibility to Oxygen] which affects the expression of FNDC5 mRNA (PMID 30529165)
- [NFE2L2 protein affects the susceptibility to sulforaphane] which affects the expression of FRRS1 mRNA (PMID 30529165)
- [sulforaphane affects the susceptibility to Oxygen] which affects the expression of FXR2 mRNA (PMID 30529165)
- [sulforaphane affects the susceptibility to Oxygen] which affects the expression of GATC mRNA (PMID 30529165)
- NFE2L2 protein promotes the reaction [sulforaphane results in increased expression of GCLC mRNA] (PMID 20932822)
- [sulforaphane co-treated with Acetaminophen] results in increased expression of GCLC mRNA (PMID 37598316)
- [sulforaphane co-treated with dibenzoylmethane] results in increased expression of GCLC mRNA (PMID 17942926)
- sulforaphane inhibits the reaction [Acetaminophen results in decreased expression of GCLC mRNA] (PMID 25818464)
- sulforaphane inhibits the reaction [Cadmium results in decreased expression of GCLC mRNA] (PMID 30029485)
- sulforaphane inhibits the reaction [Cadmium results in decreased expression of GCLC protein] (PMID 30029485)
- sulforaphane inhibits the reaction [Carbon Tetrachloride results in decreased expression of GCLC mRNA] (PMID 29964319)
- NFE2L2 protein promotes the reaction [sulforaphane results in increased expression of GCLM mRNA] (PMID 20932822)
- sulforaphane inhibits the reaction [Acetaminophen results in decreased expression of GCLM mRNA] (PMID 25818464)
- sulforaphane inhibits the reaction [Carbon Tetrachloride results in decreased expression of GCLM protein] (PMID 29964319)
- [sulforaphane affects the susceptibility to Oxygen] which affects the expression of GMPR2 mRNA (PMID 30529165)
- sulforaphane inhibits the reaction [Acetaminophen results in increased activity of GPT protein] (PMID 37598316)
- sulforaphane affects the reaction [Cadmium results in decreased expression of GPX1 mRNA] (PMID 30717178)
- sulforaphane inhibits the reaction [Cadmium results in decreased expression of GPX1 mRNA] (PMID 30029485)
- sulforaphane inhibits the reaction [Cadmium results in decreased expression of GPX1 protein] (PMID 30029485, 30717178)
- sulforaphane inhibits the reaction [Busulfan results in decreased expression of and results in decreased activity of GPX4 protein] (PMID 32416107)
- 2-(4-morpholinyl)-8-phenyl-4H-1-benzopyran-4-one inhibits the reaction [sulforaphane results in increased phosphorylation of and results in decreased activity of GSK3B protein] (PMID 29353218)
- sulforaphane results in increased phosphorylation of and results in decreased activity of GSK3B protein (PMID 29353218)
- sulforaphane inhibits the reaction [Oxidopamine results in decreased activity of GSR protein] (PMID 23518299)
- NFE2L2 protein promotes the reaction [sulforaphane results in increased expression of GSTA1 mRNA] (PMID 20932822)
- Tetradecanoylphorbol Acetate promotes the reaction [sulforaphane results in increased expression of GSTA1 mRNA] (PMID 7568053)
- sulforaphane inhibits the reaction [fenamidone results in increased expression of GSTA4 mRNA] (PMID 27029645)
- NFE2L2 protein promotes the reaction [sulforaphane results in increased expression of GSTM1 mRNA] (PMID 20932822)
- [sulforaphane co-treated with dibenzoylmethane] results in increased expression of GSTM1 mRNA (PMID 17942926)
- sulforaphane inhibits the reaction [fenamidone results in increased expression of GSTM1 mRNA] (PMID 27029645)
- [sulforaphane co-treated with dibenzoylmethane] results in increased expression of GSTM3 mRNA (PMID 17942926)
- NFE2L2 protein promotes the reaction [sulforaphane results in increased expression of GSTP1 mRNA] (PMID 20932822)
- [NFE2L2 protein affects the susceptibility to sulforaphane] which affects the expression of GSTT1 mRNA (PMID 30529165)
- [sulforaphane affects the susceptibility to Oxygen] which affects the expression of GTPBP4 mRNA (PMID 30529165)
- sulforaphane inhibits the reaction [Lipopolysaccharides results in increased expression of HAMP mRNA] (PMID 21303654)
- sulforaphane inhibits the reaction [Methamphetamine results in increased expression of HAVCR1 protein] (PMID 37567421)
- NFE2L2 protein affects the reaction [sulforaphane affects the reaction [1,2-Dimethylhydrazine affects the expression of HDAC3 protein]] (PMID 26388957)
- sulforaphane affects the reaction [1,2-Dimethylhydrazine affects the expression of HDAC3 protein] (PMID 26388957)
- [sulforaphane affects the susceptibility to Oxygen] which affects the expression of HERPUD1 mRNA (PMID 30529165)
- 2-(4-morpholinyl)-8-phenyl-4H-1-benzopyran-4-one inhibits the reaction [sulforaphane results in increased expression of HMOX1 protein] (PMID 29353218)
- NFE2L2 gene mutant form inhibits the reaction [sulforaphane results in increased expression of HMOX1 protein] (PMID 29353218)
- NFE2L2 mutant form inhibits the reaction [sulforaphane results in increased expression of HMOX1 protein] (PMID 20600217)
- NFE2L2 protein affects the reaction [sulforaphane results in increased expression of HMOX1 protein] (PMID 29950142)
- Nitroprusside inhibits the reaction [sulforaphane results in increased expression of HMOX1 protein] (PMID 29353218)
- [Streptozocin co-treated with sulforaphane] results in increased expression of HMOX1 (PMID 22023613)
- [sulforaphane co-treated with Dibutyl Phthalate] results in increased expression of HMOX1 protein (PMID 28295950)
- sulforaphane inhibits the reaction [Acetaminophen results in decreased expression of HMOX1 mRNA] (PMID 25818464)
- sulforaphane inhibits the reaction [Carbon Tetrachloride results in decreased expression of HMOX1 mRNA] (PMID 29964319)
- sulforaphane inhibits the reaction [fenamidone results in increased expression of HMOX1 mRNA] (PMID 27029645)
- sulforaphane inhibits the reaction [Streptozocin results in decreased expression of HMOX1 mRNA] (PMID 24967692)
- sulforaphane inhibits the reaction [Streptozocin results in decreased expression of HMOX1 protein] (PMID 24967692)
- sulforaphane inhibits the reaction [Trichloroethylene results in decreased expression of HMOX1 protein] (PMID 32073640, 33007382)
- sulforaphane promotes the reaction [Acetaminophen results in increased expression of HMOX1 mRNA] (PMID 37598316)
- sulforaphane promotes the reaction [Cadmium results in increased expression of HMOX1 mRNA] (PMID 30029485, 30717178)
- sulforaphane promotes the reaction [Methamphetamine results in increased expression of HMOX1 protein] (PMID 37567421)
- [sulforaphane affects the susceptibility to Oxygen] which affects the expression of HNRNPL mRNA (PMID 30529165)
- [sulforaphane affects the susceptibility to Oxygen] which affects the expression of HNRNPLL mRNA (PMID 30529165)
- sulforaphane inhibits the reaction [Streptozocin results in increased expression of HSPA5 protein] (PMID 24967692)
- sulforaphane inhibits the reaction [Streptozocin results in increased expression of ICAM1 protein] (PMID 24967692)
